Reaction: (E)-4-hydroxyphenylacetaldehyde oxime (MNXM725973) + Reduced flavin (MNXM728242) + O2 (MNXM735438) = Flavin (MNXM729101) + (S)-4-hydroxymandelonitrile (MNXM768) + 2 H2O (WATER)
Not balanced or not checked.
Compounds:
- (E)-4-hydroxyphenylacetaldehyde oxime (MNXM725973; chebi:15666), C8H9NO2, charge 0, SMILES O/N=C/CC1=CC=C(O)C=C1
- Reduced flavin (MNXM728242; seedM:cpd21035), C12H11N4O2*, charge 0, SMILES [*]N1C2=CC(C)=C(C)C=C2NC2C(=O)NC(=O)N=C21
- O2 (MNXM735438; chebi:15379), O2, charge 0, SMILES O=O
- Flavin (MNXM729101; seedM:cpd11630), C12H9N4O2*, charge 0, SMILES [*]N1C2=CC(C)=C(C)C=C2N=C2C(=O)NC(=O)N=C21
- (S)-4-hydroxymandelonitrile (MNXM768; chebi:16660), C8H7NO2, charge 0, SMILES N#C[C@@H](O)C1=CC=C(O)C=C1
- H2O (WATER; mnx:WATER), H2O, charge 0, SMILES [H]O[H]

The same reaction in each source database:
- ModelSEED: O2 + (E)-4-Hydroxyphenylacetaldehyde-oxime + Reduced flavin = 2 H2O + H+ + (S)-4-Hydroxymandelonitrile + Flavin

Names: 4-hydroxyphenylacetaldehyde oxime monooxygenase
EC numbers: 1.14.14.37 (4-hydroxyphenylacetaldehyde oxime monooxygenase)
Source identifiers: ModelSEED rxn47268
MetaNetX MNXR187359
